Enzyme: glycerone-phosphate O-acyltransferase
EC 2.3.1.42
Class: Transferases > Acyltransferases > Transferring groups other than aminoacyl groups
Systematic name: acyl-CoA:glycerone-phosphate O-acyltransferase
Also called: dihydroxyacetone phosphate acyltransferase (ambiguous)

## Reaction
* acyl-CoA + glycerone phosphate = CoA + acylglycerone phosphate

## Reactions in KEGG
* Acyl-CoA + Glycerone phosphate <=> CoA + Acylglycerone phosphate (R01013)

## Substrates
* acyl-CoA; glycerone phosphate

## Products
* CoA; acylglycerone phosphate

## Pathways
* Glycerophospholipid metabolism (map00564)

## Comment
* A membrane protein. Uses CoA derivatives of palmitate, stearate and oleate, with highest activity on palmitoyl-CoA.

## Orthologs
* glycerol-3-phosphate O-acyltransferase / dihydroxyacetone phosphate acyltransferase (GAT, K13507): budding yeast SCT1, GPT2
* glyceronephosphate O-acyltransferase (GNPAT, K00649): human GNPAT

## History
* EC 2.3.1.42 created 1972

## References
* Ballas LM and Bell RM. Topography of glycerolipid synthetic enzymes. Synthesis of phosphatidylserine, phosphatidylinositol and glycerolipid intermediates occurs on the cytoplasmic surface of rat liver microsomal vesicles. Biochim Biophys Acta 665:586-95 (1981) PMID:6271231
* Declercq PE et al. Rat liver dihydroxyacetone-phosphate acyltransferases and their contribution to glycerolipid synthesis. J Biol Chem 259:9064-75 (1984) PMID:6746639
* Hajra AK. Biosynthesis of acyl dihydroxyacetone phosphate in guinea pig liver mitochondria. J Biol Chem 243:3458-65 (1968) PMID:5656381
